# L-Dopa
Organism: Mus musculus

Receptors in cell-cell communication lists:
1. Gpr143 (G protein-coupled receptor 143): listed by MEBOCOST; metabolite receptor
2. Slc16a10 (Monocarboxylate transporter 10): listed by MEBOCOST; metabolite transporter